MNXR178438: RXN0-5230.c

Reaction: L-alanine + ALAS-MONOMER = CPLX0-7541
Not balanced or not checked.
Compounds:
- L-alanine (MNXM1105732; chebi:57972), C3H7NO2, charge 0, SMILES C[C@H]([NH3+])C(=O)[O-]
- ALAS-MONOMER (MNXM491155; seedM:cpd28686)
- CPLX0-7541 (MNXM507125; seedM:cpd29116)

The same reaction in each source database:
- ModelSEED rxn28674 (RXN0-5230.c): L-Alanine + ALAS-MONOMER = CPLX0-7541
